IncRNA-mRNA network analysis
Aberrant lncRNA and mRNA expression in patients with anti-N-methyl-d-aspartate receptor encephalitis. Xiaoyu Ma, et al. Front Neurol. 2025;16(NA). PMC12422899, F7

IncRNA-mRNA network analysis. (a) KEGG of “chemokine signaling pathway.” (b) KEGG of “Long-term potentiation.” (c) KEGG of “B cell receptor signaling pathway’. (d) KEGG of “MAPK signaling pathway.” Red and green colors represent mRNAs and lncRNAs, respectively
